Reaction: D-galactose (MNXM1108176) + O2 (MNXM735438) + H2O (WATER) = D-galactonate (MNXM1734) + H(+) (MNXM1) + H2O2 (MNXM732620)
Mass and charge balanced.

The same reaction in each source database:
- KEGG: D-Galactose + Oxygen + H2O <=> D-Galactonate + Hydrogen peroxide
- ModelSEED: H2O + O2 + Galactose = H2O2 + H+ + D-Galactonate

Names: D-galactose:oxygen 6-oxidoreductase; D-Galactose:oxygen 6-oxidoreductase; R01098; galactose oxidase; R_GALO
EC numbers: 1.1.3.9 (galactose oxidase)
Source identifiers: KEGG R01098, ModelSEED rxn00814, ModelSEED rxn34771
MetaNetX MNXR144918
